Acquired resistance to combination treatment through loss of synergy with MEK and PI3K inhibitors in colorectal cancer.
Acquired resistance to combination treatment through loss of synergy with MEK and PI3K inhibitors in colorectal cancer. Bhaskar Bhattacharya, et al. Oncotarget. 2016 May 17;7(20):29187-29198. PMC5045388, F4

An increase (⇑) or decrease (⇓) in phosphorylation levels at baseline is indicated by white arrows. An increase (⇑) or decrease (⇓) in phosphorylation levels post-treatment are indicated by colored arrows, according to treatment with AZD6244 alone (red), BKM120 alone (blue) and their combination (purple). Resistance (red box with white R) and sensitivity (green box with white S) to inhibitors of respective proteins in drug sensitivity analysis are also indicated. Also indicated is the increased expression of EDN1 and TGFB2 that was observed uniquely in HCT116CR cells, and its hypothesized activation of pathway signaling.

Text mining of the figure suggests these Homo sapiens genes: ARAF, MTOR, EDN1
Text mining of the figure suggests these Mus musculus genes: Araf, Mtor, Edn1
